(R)-mevalonate biosynthesis in Rattus norvegicus (Rat)

Class: Metabolic intermediate biosynthesis

Sub-pathway: (R)-mevalonate from acetyl-CoA
Step 2 of 3: Hydroxymethylglutaryl-CoA synthase, cytoplasmic, gene Hmgcs1, UniProt P17425, EC 2.3.3.10
  acetoacetyl-CoA + acetyl-CoA + H2O => (3S)-3-hydroxy-3-methylglutaryl-CoA + CoA + H(+) [RHEA:10188]
  Location: Cytoplasm
Step 2 of 3: Hydroxymethylglutaryl-CoA synthase, mitochondrial, gene Hmgcs2, UniProt P22791, EC 2.3.3.10
  acetoacetyl-CoA + acetyl-CoA + H2O => (3S)-3-hydroxy-3-methylglutaryl-CoA + CoA + H(+) [RHEA:10188]
  Location: Mitochondrion
  Function: Catalyzes the first irreversible step in ketogenesis, condensing acetyl-CoA to acetoacetyl-CoA to form HMG-CoA, which is converted by HMG-CoA reductase (HMGCR) into mevalonate.
  Evidence for the pathway: curator inference
Step 3 of 3: 3-hydroxy-3-methylglutaryl-coenzyme A reductase, gene Hmgcr, UniProt P51639, EC 1.1.1.34
  (3S)-3-hydroxy-3-methylglutaryl-CoA + 2 NADPH + 2 H(+) => (R)-mevalonate + 2 NADP(+) + CoA [RHEA:15989] PMID:4019513
  Regulation: Regulated by a negative feedback mechanism through sterols and non-sterol metabolites derived from mevalonate (By similarity). Phosphorylation at Ser-871 down-regulates the catalytic activity (By similarity).
  Location: Endoplasmic reticulum membrane; Multi-pass membrane protein. Peroxisome membrane; Multi-pass membrane protein
